MAP3K1 (mitogen-activated protein kinase kinase kinase 1)
Signalling relations curated in SPIKE. Organism: Homo sapiens.

- Upstream: PAK2 activates (+) MAP3K1. Generated from PID catalysis pid_i_200479_activator_1 and reaction (pid_i_200479)

Immune response pathways map PID
- Upstream: CASP7 activates (+) MAP3K1. Generated from PID catalysis pid_i_200482_activator_1 and reaction (pid_i_200482)
- Upstream: RAC1 activates (+) MAP3K1 by physical interaction [Fanger 1997, PMID 9305638]
- Upstream: Akt inhibits (-) MAP3K1 by phosphorylation [Bild 2002, PMID 12242663]
- Upstream: Glutathione activates (+) MAP3K1 by s-glutathionylation [Dalle-Donne 2009, PMID 19135374]
- Upstream: GSK3B activates (+) MAP3K1 by physical interaction [Kim 2003, PMID 12584189]
- Upstream: RIPK1 activates (+) MAP3K1 by phosphorylation [Kim 2001, PMID 11369754]
- Upstream: DTX1 inhibits (-) MAP3K1 by ubiquitination [Liu 2005, PMID 15684388]
- Upstream: STK38 inhibits (-) MAP3K1 by physical interaction [Enomoto 2008, PMID 17906693]
- Upstream: ABL1 activates (+) MAP3K1 by phosphorylation [Colicelli 2010, PMID 20841568] [Kharbanda 2000, PMID 10866655]
- Upstream: CDC42 activates (+) MAP3K1 [Seger 1995, PMID 7601337] [Fanger 1997, PMID 9305638]
- Downstream: MAP3K1 activates (+) MKK4/7 by phosphorylation [Dent 2003, PMID 12947395]
- Downstream: MAP3K1 activates (+) CHUK by phosphorylation [Lee 1997, PMID 9008162]
- Downstream: MAP3K1 activates (+) MAP2K4 by phosphorylation [Witowsky 2003, PMID 12456688]
- Downstream: MAP3K1 activates (+) MAP2K7 by phosphorylation [Dent 2003, PMID 12947395]
- Interacts with: FLNA (Y2H) [PMID 14743216, 17145710]; RPL35 (Y2H) [PMID 14743216, 17145710]; TUBB4A (IP) [PMID 14743216]; HSPA9 (Y2H) [PMID 14743216, 17145710]; EEF1A2 (Y2H) [PMID 14743216, 17145710]; CAD (Y2H) [PMID 14743216, 17145710]; RUVBL2 (Y2H) [PMID 14743216, 17145710]; DDB1 (Y2H) [PMID 14743216, 17145710]; NSUN5 [PMID 14743216]; POP5 [PMID 14743216]; HSPA1A (Y2H) [PMID 14743216, 17145710]; HSPH1 (Y2H) [PMID 14743216, 17145710]; AXIN1 (IP) [PMID 20128690]; HADHB (Y2H) [PMID 14743216, 17145710]; PCYT1A [PMID 14743216]; CCT4 (Y2H) [PMID 14743216, 17145710]; ESR1 [PMID 15556606]; FKBP5 (Y2H) [PMID 14743216, 17145710]; DHX9 (Y2H) [PMID 14743216, 17145710]; TUBB [PMID 14743216]; TIMM50 [PMID 14743216]; LGALS3BP (Y2H) [PMID 14743216, 17145710]; H4C5 [PMID 14743216]; GCK (IP) [PMID 11784851]; CALM3 (IP) [PMID 14743216]
- Interacts with: CCT3 (Y2H) [PMID 14743216, 17145710]; TUBB2B (Y2H) [PMID 14743216, 17145710]; RIPK1 [PMID 11369754]; DTX1 [PMID 15684388]; TUBA1A [PMID 14743216]; CCT8 (Y2H) [PMID 14743216, 17145710]; BAG2 (Y2H) [PMID 14743216, 17145710]; H4C15 (IP) [PMID 14743216]; YWHAE (Y2H) [PMID 14743216, 17145710]; GRB2 [PMID 9733714]; DNAJA3 (Y2H) [PMID 14743216, 17145710]; RPS27 (Y2H) [PMID 14743216, 17145710]; RPS27A [PMID 14743216]; RPS16 (Y2H) [PMID 14743216, 17145710]; RPS23 (Y2H) [PMID 14743216, 17145710]; RPS14 (Y2H) [PMID 14743216, 17145710]; RPS13 (Y2H) [PMID 14743216, 17145710]; RPS11 (Y2H) [PMID 14743216, 17145710]; RPS9 (Y2H) [PMID 14743216, 17145710]; RPS8 (Y2H) [PMID 14743216, 17145710]; RPS6 (Y2H) [PMID 14743216, 17145710]; RPS4X (Y2H) [PMID 14743216, 17145710]; RPLP2 (Y2H) [PMID 14743216, 17145710]; RPL37A (Y2H) [PMID 14743216, 17145710]; RPL3 (Y2H) [PMID 14743216, 17145710]
- Interacts with: RPL4 (Y2H) [PMID 14743216, 17145710]; RPL13 (Y2H) [PMID 14743216, 17145710]; RPL10 (Y2H) [PMID 14743216, 17145710]; RPL7 (Y2H) [PMID 14743216, 17145710]; RPL18 (Y2H) [PMID 14743216, 17145710]; RPL24 (Y2H) [PMID 14743216, 17145710]; RPL30 [PMID 14743216]; RPL35A (Y2H) [PMID 14743216, 17145710]; UBC (IP) [PMID 14743216]; UBE2E1 (Y2H) [PMID 19690564]; UBE2D3 (Y2H) [PMID 19690564]; UBE2D2 (Y2H) [PMID 19690564]; UBE2D1 (Y2H) [PMID 19690564]; VIM (Y2H) [PMID 14743216, 17145710]; SLC25A5 (Y2H) [PMID 14743216, 17145710]; SLC25A6 (Y2H) [PMID 14743216, 17145710]; MAP4K2 (Y2H) [PMID 17145710]; RCN2 (Y2H) [PMID 14743216, 17145710]; MAP2K1 [PMID 8385802, 17110930]; FAS [PMID 14743216]; ACTG1 [PMID 14743216]; BAG5 (Y2H) [PMID 14743216, 17145710]; HSPA1L (Y2H) [PMID 14743216, 17145710]; USP9X (Y2H) [PMID 14743216, 17145710]; IRS4 (Y2H) [PMID 14743216, 17145710]
- Interacts with: CCT6A (Y2H) [PMID 14743216, 17145710]; TUBB6 (Y2H) [PMID 14743216, 17145710]; H4C9 (Y2H) [PMID 17145710]; RPS27L (IP) [PMID 14743216]; HSPA5 (Y2H) [PMID 14743216, 17145710]; HADHA (Y2H) [PMID 14743216, 17145710]; EPPK1 (Y2H) [PMID 14743216, 17145710]; FASN (Y2H) [PMID 14743216, 17145710]; HSPA6 (Y2H) [PMID 14743216, 17145710]; MARS1 (Y2H) [PMID 14743216, 17145710]; RPL14 (Y2H) [PMID 14743216, 17145710]; HSP90AB1 (Y2H) [PMID 14743216, 17145710]; MYLK2 (Y2H) [PMID 14743216, 17145710]; UBE2D4 (Y2H) [PMID 19690564]; CCT5 (Y2H) [PMID 14743216, 17145710]; HSP90AA1 (Y2H) [PMID 14743216, 17145710]; ALK (Y2H) [PMID 17145710]; HADH [PMID 14743216]; AIFM1 (Y2H) [PMID 14743216, 17145710]; GEMIN4 (Y2H) [PMID 14743216, 17145710]; HNRNPM [PMID 14743216]; DCAF7 (Y2H) [PMID 14743216, 17145710]; SLC1A5 (Y2H) [PMID 14743216, 17145710]; SHC1 [PMID 9733714]; ACTB (Y2H) [PMID 17145710]
- Interacts with: SNRPF (Y2H) [PMID 14743216, 17145710]; SSR4 (Y2H) [PMID 14743216, 17145710]; HSPA8 (Y2H) [PMID 14743216, 17145710]; CDC37 (Y2H) [PMID 14743216, 17145710]; IKBKB (Y2H) [PMID 16286467, 17145710]; TUBB8 (IP) [PMID 14743216]; MAP2K7 (IP) [PMID 17110930]; UBE2L6 (Y2H) [PMID 19690564]; GLUD1 (Y2H) [PMID 14743216, 17145710]; MAP2K4 (Y2H) [PMID 9808624, 17145710]; MAP3K1 [PMID 14743216]; MAP3K1 [PMID 14743216]; HSPBP1 (IP) [PMID 14743216]; SNAP91 [PMID 14743216]; ITCH [PMID 19710465]; DNAJA1 (Y2H) [PMID 14743216, 17145710]; RPL10A [PMID 14743216]; TCP1 (Y2H) [PMID 14743216, 17145710]; MYO1D (Y2H) [PMID 14743216, 17145710]; MYH10 (Y2H) [PMID 14743216, 17145710]; NUCLEOLIN (Y2H) [PMID 14743216, 17145710]; TTK [PMID 14743216]; TUBA3C (Y2H) [PMID 14743216, 17145710]; BRAF [PMID 16810323]; TRAF2 (Y2H) [PMID 10755617, 16636664, 17145710]
- Interacts with: TNFRSF1B [PMID 12517920]; NOP2 (Y2H) [PMID 14743216, 17145710]